# Manganese(3+)
KEGG compound C19611
Also called: Mn3+; Mn(III)

Properties
- Formula: Mn
- Exact mass: 54.9380
- Mol weight: 54.94

Reactions
- 2 Manganese(2+) + Hydrogen peroxide + 2 H+ <=> 2 Manganese(3+) + 2 H2O (R00011, EC 1.11.1.13, 1.11.1.16)
- 4 Manganese(2+) + Oxygen + 4 H+ <=> 4 Manganese(3+) + 2 H2O (R11881, EC 1.16.3.3)
- 4 Manganese(3+) + Oxygen + 6 H2O <=> 4 Mn(IV)O2 + 12 H+ (R11882, EC 1.16.3.3)

Cross-references
- PubChem: 124490280
- PDB-CCD: MN3[PDBj]
